Dinoprost
Rattus norvegicus, Comparative Toxicogenomics Database, MeSH D015237

Dinoprost results in increased expression of mRNA:
- Anxa4, Atp1a1, Fosl2, Gstp1, Il2ra, Mapk6, Plcd1, Por, Ptgfr, Ptk2b, Scn1b, Tgfb1, Ywhae, Ywhag, Ywhaz (PMID 11517196)
- Esr1, Prlr, Socs1, Socs3, Stat5a (PMID 21654155)
- Ptgs2 (PMID 20826536)

Dinoprost results in decreased expression of mRNA:
- Ccnd2, Cyp19a1, Hmgcs2, Hsd11b2, Id1, Id2, Id3, Lhcgr, Pdia4, Rbl2, Syn2, Timp3, Vegfa (PMID 11517196)
- Dll4, Notch1, Notch4 (PMID 21209419)
- Fgfr2 (PMID 15654655)

Dinoprost affects the localization of protein:
- Fgf2, Fgfr2, Mapk1, Mapk3 (PMID 15654655)

Dinoprost results in decreased cleavage of protein:
- Notch1, Notch4 (PMID 21209419)

Dinoprost results in decreased expression of protein:
- Cyp19a1 (PMID 15271885)

Dinoprost results in increased activity of protein:
- Gata4 (PMID 15271885)

Dinoprost results in increased expression of protein:
- Kpnb1 (PMID 16365892)

Dinoprost results in increased phosphorylation of protein alternative form:
- Shc1 (PMID 19168439)

Interactions in context:
- CAT protein inhibits the reaction [Dinoprost results in increased expression of PTGS2 mRNA] (PMID 20826536)
- CAT protein inhibits the reaction [Dinoprost results in increased localization of RELA protein] (PMID 20826536)
- Dinoprost promotes the reaction [GATA4 protein binds to CYP19A1 promoter] (PMID 15271885)
- 1-(5-Isoquinolinesulfonyl)-2-Methylpiperazine inhibits the reaction [Dinoprost affects the localization of FGF2 protein] (PMID 15654655)
- Cycloheximide inhibits the reaction [Dinoprost affects the localization of FGF2 protein] (PMID 15654655)
- Dinoprost affects the localization of [FGF2 protein binds to FGFR2 protein] (PMID 16365892)
- Dinoprost promotes the reaction [FGF2 protein binds to FGFR2 protein] (PMID 16365892)
- Tetradecanoylphorbol Acetate inhibits the reaction [Dinoprost affects the localization of FGF2 protein] (PMID 15654655)
- 1-(5-Isoquinolinesulfonyl)-2-Methylpiperazine inhibits the reaction [Dinoprost affects the localization of FGFR2 protein] (PMID 15654655)
- Tetradecanoylphorbol Acetate inhibits the reaction [Dinoprost affects the localization of FGFR2 protein] (PMID 15654655)
- 1,2-bis(2-aminophenoxy)ethane N,N,N',N'-tetraacetic acid acetoxymethyl ester inhibits the reaction [Dinoprost results in increased phosphorylation of MAPK1 protein] (PMID 11914123)
- 4-amino-5-(4-methylphenyl)-7-(tert-butyl)pyrazolo(3,4-d)pyrimidine inhibits the reaction [Dinoprost results in increased activity of and results in increased phosphorylation of MAPK1 protein] (PMID 11914123)
- AG 1879 inhibits the reaction [Dinoprost results in increased phosphorylation of MAPK1 protein] (PMID 11914123)
- Dinoprost results in increased activity of and results in increased phosphorylation of MAPK1 protein (PMID 11914123)
- Egtazic Acid inhibits the reaction [Dinoprost results in increased phosphorylation of MAPK1 protein] (PMID 11914123)
- N-(8-aminooctyl)-5-iodonaphthalene-1-sulfonamide inhibits the reaction [Dinoprost results in increased activity of MAPK1 protein] (PMID 11914123)
- Tetradecanoylphorbol Acetate inhibits the reaction [Dinoprost affects the localization of MAPK1 protein] (PMID 15654655)
- Trifluoperazine inhibits the reaction [Dinoprost results in increased activity of MAPK1 protein] (PMID 11914123)
- W 7 inhibits the reaction [Dinoprost results in increased activity of and results in increased phosphorylation of MAPK1 protein] (PMID 11914123)
- 1,2-bis(2-aminophenoxy)ethane N,N,N',N'-tetraacetic acid acetoxymethyl ester inhibits the reaction [Dinoprost results in increased phosphorylation of MAPK3 protein] (PMID 11914123)
- 4-amino-5-(4-methylphenyl)-7-(tert-butyl)pyrazolo(3,4-d)pyrimidine inhibits the reaction [Dinoprost results in increased activity of and results in increased phosphorylation of MAPK3 protein] (PMID 11914123)
- AG 1879 inhibits the reaction [Dinoprost results in increased phosphorylation of MAPK3 protein] (PMID 11914123)
- Dinoprost results in increased activity of and results in increased phosphorylation of MAPK3 protein (PMID 11914123)
- Egtazic Acid inhibits the reaction [Dinoprost results in increased phosphorylation of MAPK3 protein] (PMID 11914123)
- N-(8-aminooctyl)-5-iodonaphthalene-1-sulfonamide inhibits the reaction [Dinoprost results in increased activity of MAPK3 protein] (PMID 11914123)
- Tetradecanoylphorbol Acetate inhibits the reaction [Dinoprost affects the localization of MAPK3 protein] (PMID 15654655)
- Trifluoperazine inhibits the reaction [Dinoprost results in increased activity of MAPK3 protein] (PMID 11914123)
- W 7 inhibits the reaction [Dinoprost results in increased activity of and results in increased phosphorylation of MAPK3 protein] (PMID 11914123)
- [Dinoprost results in decreased abundance of Progesterone] which results in increased expression of PRL protein (PMID 21654155)
- [Dinoprost results in increased expression of PTGS2 mRNA] which results in increased abundance of Dinoprost (PMID 20826536)
- N-(2-cyclohexyloxy-4-nitrophenyl)methanesulfonamide inhibits the reaction [PTGS2 protein results in increased abundance of Dinoprost] (PMID 20826536)
- [N-(2-cyclohexyloxy-4-nitrophenyl)methanesulfonamide results in decreased activity of PTGS2 protein] which results in decreased abundance of Dinoprost (PMID 20826536)
- [N-(2-cyclohexyloxy-4-nitrophenyl)methanesulfonamide results in decreased activity of PTGS2 protein] which results in decreased secretion of Dinoprost (PMID 22306367)
- PTGS2 protein results in increased abundance of Dinoprost (PMID 20826536)
- Dinoprost results in increased localization of and results in increased activity of RELA protein (PMID 20826536)
- UGT1A1 protein mutant form results in increased chemical synthesis of Dinoprost (PMID 3864191)

Effects on cell and tissue processes:
- Dinoprost results in increased calcium-mediated signaling, in Adipocytes, Brown (PMID 8873233)
- Dinoprost results in increased cell chemotaxis, in Cell Line, Tumor (PMID 6299536)
- [Dinoprost results in increased cell chemotaxis] which results in increased abundance of Cyclic GMP, in Cell Line, Tumor (PMID 6299536)
- Dinoprost results in decreased positive regulation of urine volume, in Cerebral Ventricles (PMID 651014)
- Dinoprost results in increased positive regulation of urine volume, in Cerebral Ventricles (PMID 651014)
- Acetylcholine inhibits the reaction [Dinoprost results in increased positive regulation of vasoconstriction], in Lung, Pulmonary Artery (PMID 32710959)
- Acetylcholine inhibits the reaction [Dinoprost results in increased positive regulation of vasoconstriction], in Lung, Arterioles (PMID 32710959)
- Dinoprost results in increased positive regulation of vasoconstriction, in Lung, Pulmonary Artery (PMID 32710959)
- Dinoprost results in increased positive regulation of vasoconstriction, in Lung, Arterioles (PMID 32710959)
- Particulate Matter inhibits the reaction [Acetylcholine inhibits the reaction [Dinoprost results in increased positive regulation of vasoconstriction]], in Lung, Pulmonary Artery (PMID 32710959)
- Particulate Matter inhibits the reaction [Acetylcholine inhibits the reaction [Dinoprost results in increased positive regulation of vasoconstriction]], in Lung, Arterioles (PMID 32710959)
- [Meloxicam affects prostaglandin metabolic process] which results in decreased abundance of Dinoprost, in Testis (PMID 25034942)
- [Naproxen affects prostaglandin metabolic process] which results in decreased abundance of Dinoprost, in Testis (PMID 25034942)
- [Soot affects regulation of metabolic process] which results in increased abundance of Dinoprost, in Serum (PMID 31437482)
- Albuterol inhibits the reaction [Dinoprost results in increased smooth muscle contraction], in Myometrium (PMID 27164925)
- [Cadmium Chloride results in increased abundance of Cadmium] promotes the reaction [Albuterol inhibits the reaction [Dinoprost results in increased smooth muscle contraction]], in Myometrium (PMID 27164925)
- [Cadmium Chloride results in increased abundance of Cadmium] promotes the reaction [Phenylephrine inhibits the reaction [Dinoprost results in increased smooth muscle contraction]], in Myometrium (PMID 27164925)
- Dinoprost results in increased smooth muscle contraction, in Myometrium (PMID 27164925)
- Phenylephrine inhibits the reaction [Dinoprost results in increased smooth muscle contraction], in Myometrium (PMID 27164925)
- Bepridil inhibits the reaction [Dinoprost results in increased vasoconstriction], in Arteries (PMID 3488222)
- bretylium inhibits the reaction [Dinoprost promotes the reaction [Methoxamine results in increased vasoconstriction]], in Mesenteric Arteries (PMID 7470747)
- bretylium inhibits the reaction [Dinoprost promotes the reaction [Norepinephrine results in increased vasoconstriction]], in Mesenteric Arteries (PMID 7470747)
- Diltiazem inhibits the reaction [Dinoprost results in increased vasoconstriction], in Arteries (PMID 3488222)
- Dinoprost promotes the reaction [Methoxamine results in increased vasoconstriction], in Mesenteric Arteries (PMID 7470747)
- Dinoprost promotes the reaction [Norepinephrine results in increased vasoconstriction], in Mesenteric Arteries (PMID 7470747)
- Dinoprost results in increased vasoconstriction, in Arteries (PMID 3488222)
- Dinoprost results in increased vasoconstriction, in Aorta (PMID 8001219)
- Dinoprost results in increased vasoconstriction, in Carotid Arteries (PMID 1974660, 2727987)
- Dinoprost results in increased vasoconstriction, in Cerebral Cortex, Arterioles (PMID 15333429)
- Halothane inhibits the reaction [Dinoprost results in increased vasoconstriction], in Aorta (PMID 8001219)
- Isoflurane inhibits the reaction [Dinoprost results in increased vasoconstriction], in Aorta (PMID 8001219)
- Nitroprusside inhibits the reaction [Dinoprost results in increased vasoconstriction], in Aorta (PMID 8001219)
- Reserpine promotes the reaction [Dinoprost promotes the reaction [Methoxamine results in increased vasoconstriction]], in Mesenteric Arteries (PMID 7470747)
- Reserpine promotes the reaction [Dinoprost promotes the reaction [Norepinephrine results in increased vasoconstriction]], in Mesenteric Arteries (PMID 7470747)
